# HV P to p53-mediated transcription
KEGG network element N00697, Homo sapiens
Type: Pathogen

[Definition]
P -> RCHY1 -| TP53

[Steps]
Step 1: P activates RCHY1.
Step 2: RCHY1 inhibits TP53.

[Perturbants]
- K19377 (P)  P; Morbillivirus phosphoprotein

[Genes]
- RCHY1; ring finger and CHY zinc finger domain containing 1 (GeneID 25898)
- TP53; tumor protein p53 (GeneID 7157)

[Network maps]
- Measles virus (MV) (nt06169)

[Pathways]
- Measles (hsa05162)

[Diseases]
- Measles (H00394)

[References]
- Chen M et al. Inhibition of ubiquitination and stabilization of human ubiquitin E3 ligase PIRH2 by measles virus phosphoprotein. J Virol 79:11824-36 (2005) doi:10.1128/JVI.79.18.11824-11836.2005
- Sion-Vardy N et al. Measles virus: evidence for association with lung cancer. Exp Lung Res 35:701-12 (2009) doi:10.3109/01902140902853176
